A biochemical reaction

## Equation
9,9'-dicis-zeta-Carotene + Quinone <=> 7,9,9'-tricis-Neurosporene + Hydroquinone

## Compounds
  Quinone (C15602)
  Hydroquinone (C15603)
  9,9'-dicis-zeta-Carotene (C15857, C40H60)
  7,9,9'-tricis-Neurosporene (C19759, C40H58)

## Substrate-product pairs
  9,9'-dicis-zeta-Carotene / 7,9,9'-tricis-Neurosporene (RC01214)

## Pathways
  Carotenoid biosynthesis (map00906)
  Metabolic pathways (map01100)
  Biosynthesis of secondary metabolites (map01110)

## Modules
  Lycopene biosynthesis, geranylgeranyl-PP => lycopene (M00097)

This reaction is 9,9'-dicis-zeta-carotene:quinone oxidoreductase.
KEGG reaction R09656

## Enzymes
  1.14.99.31 Transferred to (EC 1.3.5.6)

## Orthologs
  zeta-carotene desaturase (ZDS, crtQ, K00514): Arabidopsis ZDS

## Comment
  9,9'-dicis-zeta-carotene desaturase
  the first step of two-step reaction (see R07511, R09656+R09658)
  subsequently R09658

## Cross-references
  RHEA: 30962
